Pathway figure: Elimination of dysfunctional MTs from postsynaptic sites
Paper: Calcium signaling in postsynaptic mitochondria: mechanisms, dynamics, and role in ATP production. Tatiana Feofilaktova, et al. Front Mol Neurosci. 2025;18(NA). PMC12319048, F5

Caption: Elimination of dysfunctional MTs from postsynaptic sites. In dendrites, dysfunctional MTs are removed via PINK1-Parkin signaling pathway: (1) PINK1 accumulates on OMM, promoting phosphorylation of Miro1/2, mitofusin proteins (Mfn1/2) and Parkin. (2) Phosphorylated Parkin becomes anchored to OMM, where it binds and recruits phosphorylated ubiquitin. (3) As a result of Parkin-mediated ubiquitination, damaged and dysfunctional mitochondria are targeted for degradation by autophagosomes
